Ortholog: mitochondrial intermediate peptidase
KEGG ortholog K01410
Symbol: MIPEP
EC: 3.4.24.59

[Diseases]
  Combined oxidative phosphorylation deficiency (H00891)

[Functional classification]
  KEGG Orthology (KO) > Brite Hierarchies > Protein families: metabolism > Peptidases and inhibitors
  KEGG Orthology (KO) > Brite Hierarchies > Protein families: genetic information processing > Mitochondrial biogenesis
  Enzymes > 3. Hydrolases > 3.4  Acting on peptide bonds (peptidases) > 3.4.24  Metalloendopeptidases > 3.4.24.59  mitochondrial intermediate peptidase
  Peptidases and inhibitors > Metallo peptidases > Family M3
  Mitochondrial biogenesis > Mitochondrial protein import machinery > Matrix > Other matrix factors

[Genes in model organisms]
  Homo sapiens (human): MIPEP
  Mus musculus (house mouse): Mipep
  Drosophila melanogaster (fruit fly): CG7791
  Caenorhabditis elegans (nematode): Y67H2A.7
  Saccharomyces cerevisiae (budding yeast): OCT1
  Arabidopsis thaliana (thale cress): AT5G51540
  Rattus norvegicus (rat): Mipep
  Danio rerio (zebrafish): mipepa, mipepb
  Schizosaccharomyces pombe (fission yeast): oct1
  Oryza sativa japonica (Japanese rice): 4341884

[References]
  Isaya G et al. MIP1, a new yeast gene homologous to the rat mitochondrial intermediate peptidase gene, is required for oxidative metabolism in Saccharomyces cerevisiae. Mol Cell Biol 14:5603-16 (1994) PMID:8035833
  Chew A et al. Cloning, expression, and chromosomal assignment of the human mitochondrial intermediate peptidase gene (MIPEP). Genomics 40:493-6 (1997) PMID:9073519
